Organism: Homo sapiens

Regulation collected from pathway and interaction resources:
1. PRKG2 (cGMP-dependent protein kinase 2) activates [this gene product] [HPRD, HPRD-phos, PhosphoPoint, PhosphoSite, Reactome, SIGNOR, iPTMnet, phosphoELM; PMID 10531334, 20068231, 20166139, 7493990]
2. PRKAA1 (5'-AMP-activated protein kinase catalytic subunit alpha-1) acts on [this gene product] [PhosphoSite; PMID 31628042]
3. PRKG1 (cGMP-dependent protein kinase 1) activates [this gene product] [HPRD, PhosphoSite, SIGNOR, iPTMnet, phosphoELM; PMID 10531334]
4. Phosphorylation at Ser19 by PRKG2 [HPRD, KEA, PhosphoSite, Reactome, SIGNOR, phosphoELM; PMID 10531334, 20068231, 20166139, 7493990]; PRKG1 [HPRD, PhosphoSite, SIGNOR, phosphoELM; PMID 10531334]
5. Phosphorylation at Thr58 by PRKAA1 [PhosphoSite]
6. Binding partners, no direction known: [this gene product] [HINT, HPRD, HuRI, InnateDB, IntAct; PMID 24599843, 25502805, 25910212, 7493990, 11591653, 16169070, 16189514, 21516116, 25416956, 31515488, 32296183]

Intercellular roles and location: intracellular

Target: PTS
Identifier: Q03393
Protein name: 6-pyruvoyl tetrahydrobiopterin synthase